Data on one enzyme class from the literature (BRENDA) (part 4 of 22)
Reaction: raffinose + H2O = beta-D-fructofuranose + 6-O alpha-D-galactopyranosyl-alpha-D-glucopyranose

Substrates and products (continued):
- raffinose + H2O -> alpha-D-galactosyl-1,6-alpha-D-glucose + D-fructose (25% of the activity with sucrose, recombinant isozyme lbbetafruct3); Ipomoea batatas [Wang 2005]
- raffinose + H2O -> alpha-D-galactosyl-1,6-alpha-D-glucose + D-fructose (37% of the activity with sucrose, recombinant isozyme lbbetafruct2); Ipomoea batatas [Wang 2005]
- raffinose + H2O -> alpha-D-galactosyl-1,6-alpha-D-glucose + D-fructose (isozymes IT I and IT II); Phyllostachys edulis [Liu 2006]
- raffinose + H2O -> beta-D-fructose + alpha-D-melibiose; Oryza sativa [Fu 2003]
- raffinose + H2O -> beta-D-fructose + alpha-D-melibiose (109% compared to the activity with sucrose); Leishmania major [Belaz 2015]
- raffinose + H2O -> beta-D-fructose + melibiose; Ipomoea batatas, Rhodotorula glutinis, Mangifera indica, Corynebacterium glutamicum, Corynebacterium glutamicum NRRL B-2312 [Huang 2003, Rubio 2002, Li 2017b, Lincoln 2017]
- raffinose + H2O -> beta-D-fructose + melibiose (about 20% of the activity with sucrose, isoenzyme AIV I and AIV II); Pyrus pyrifolia [Hashizume 2003]
- raffinose + H2O -> beta-D-fructose + melibiose (about 30% of the activity with sucrose, isoenzyme AIV I and AIV II); Zymomonas mobilis [Ait-Abdelkader 2000]
- raffinose + H2O -> beta-D-fructose + melibiose (acid invertase, 38.9% of the activity with sucrose, alkaline invertase, 40.0% of the activity with sucrose); Pisum sativum [Kim 2010]
- raffinose + H2O -> beta-D-fructose + melibiose (invertase 2 has higher affinity for sucrose than for raffinose); Aspergillus terreus, Aspergillus terreus CCT 4083 [de Almeida 2018a, de Almeida 2018b]
- raffinose + H2O -> D-fructose + ?; Thermotoga neapolitana [Dipasquale 2009]
- raffinose + H2O -> D-fructose + melibiose; Schwanniomyces occidentalis, Aspergillus japonicus, Aspergillus japonicus JN19, Arabidopsis thaliana, Lacticaseibacillus paracasei, uncultured bacterium, Saccharomyces cerevisiae, Eremothecium gossypii, Eremothecium gossypii ATCC 10895, Aspergillus terreus [Alvaro-Benito 2007, Wang 2006, Lammens 2008, Martel 2010, Du 2010, Sainz-Polo 2013, Aguiar 2014, Du 2013, Giraldo 2014]
- raffinose + H2O -> D-fructose + melibiose (13.5% of the activity with sucrose); Pisum sativum [Kim 2011]
- raffinose + H2O -> D-fructose + melibiose (lower activity of all mutants than of wild-type); Bambusa oldhamii [Chen 2009]
- raffinose + H2O -> fructose + melibiose; Aspergillus japonicus, Aspergillus japonicus TIT-KJ1, Saccharomyces cerevisiae, Carica papaya, Solanum lycopersicum, Aspergillus niger, Beta vulgaris, Fusarium oxysporum, Athelia rolfsii, Cyberlindnera jadinii, Tropaeolum majus, Kluyveromyces marxianus, Raphanus sativus, Phytophthora megasperma, Avena sativa, Trametes sanguinea, Limosilactobacillus reuteri, Limosilactobacillus reuteri CRL 1100, Thermotoga maritima, Thermotoga maritima MSB8 / DSM 3109 / ATCC 43589, Prunus persica, Aspergillus fumigatus, Aspergillus ochraceus [Duan 1993, Goldstein 1975, Lopez 1988, Gascon 1968b, Nakagawa 1971, Boddy 1993, Masuda 1980, Nishizawa 1980, Sato 1976, Iizuka 1974, Isla 1988, Workman 1983, Faye 1981, West 1980, Pressey 1980, Quiroga 1995, Cuezzo de Gines 2000, Liebl 1998, Chavez 1997, Moriguchi 1991, Rubio 1995, De Rezende 1999, Guimaraes 2007]
- raffinose + H2O -> fructose + melibiose (10% of the activity with sucrose); Corynebacterium glutamicum [Yamamoto 1986]
- raffinose + H2O -> fructose + melibiose (5.0% of the activity with sucrose); Lilium auratum [Singh 1984]
- raffinose + H2O -> fructose + melibiose (77% of the activity with sucrose); Nicotiana tabacum, Nicotiana tabacum L. c.v. BY-2 [Nakamura 1988]
- raffinose + H2O -> fructose + melibiose (hydrolyzed at 15% of the rate of sucrose); Neurospora sitophila [Dixon 1974]
- raffinose + H2O -> fructose + melibiose (invertase I, at 45% of the activity with sucrose. Invertase II and III, at 30% of the activity with sucrose); Lilium longiflorum [Miller 1994]
- raffinose + H2O -> fructose + melibiose (no activity); Beta vulgaris [Masuda 1987]
- raffinose + H2O -> fructose + melibiose (no activity with alkaline invertase, hydrolysis with neutral invertase); Daucus carota [Lee 1996]
- raffinose + H2O -> fructose + melibiose (soluble enzyme); Triticum aestivum [Krishnan 1985]
- raffinose -> beta-D-fructose + melibiose (96% of the activity with sucrose); Aspergillus ochraceus, Aspergillus ochraceus TS [Ghosh 2001]
- Raftiline HP + H2O -> D-glucose + D-fructose (low activity); Bifidobacterium animalis subsp. lactis [Janer 2004]
- raftiline LS + H2O -> D-glucose + D-fructose; Bifidobacterium animalis subsp. lactis [Janer 2004]
- raftilose + H2O -> D-fructose (best substrate for CscA); Bifidobacterium animalis subsp. lactis [Janer 2004]
- stachyose + H2O -> ?; Carica papaya, Tropaeolum majus, Avena sativa, Trametes sanguinea, Limosilactobacillus reuteri, Limosilactobacillus reuteri CRL 1100, Aspergillus niger, Aspergillus fumigatus, Rhodotorula glutinis, Mangifera indica [Lopez 1988, Isla 1988, Pressey 1980, Quiroga 1995, Cuezzo de Gines 2000, Rubio 1995, De Rezende 1999, Rubio 2002, Li 2017b]
- stachyose + H2O -> ? (13% of the activity with sucrose, recombinant isozyme lbbetafruct2); Ipomoea batatas [Wang 2005]
- stachyose + H2O -> ? (2.6% of the activity with sucrose); Lilium auratum [Singh 1984]
- stachyose + H2O -> ? (9% of the activity with sucrose, recombinant isozyme lbbetafruct3); Ipomoea batatas [Wang 2005]
- stachyose + H2O -> ? (about 20% of the activity with sucrose, isoenzyme AIV I and AIV II); Pyrus pyrifolia [Hashizume 2003]
- stachyose + H2O -> ? (invertase I, at 45% of the activity with sucrose. Invertase II and III, at 30% of the activity with sucrose); Lilium longiflorum [Miller 1994]
- stachyose + H2O -> ? (no activity with alkaline invertase, hydrolysis with neutral invertase); Daucus carota [Lee 1996]
- stachyose + H2O -> D-fructose + alpha-D-Gal-(1->6)-alpha-D-Gal-(1->6)-alpha-D-Gal (297% compared to the activity with sucrose); Leishmania major [Belaz 2015]
- sucrose + H2O -> alpha-D-glucose + D-fructose; Cyberlindnera jadinii, Paecilomyces variotii [Azodi 2011, Giraldo 2012]
- sucrose + H2O -> alpha-D-glucose + D-fructose (activity measured in whole fly homogenates, substrate concentration of 50 mM in sodium phosphate buffer); Phlebotomus papatasi [Jacobson 2007]
- sucrose + H2O -> alpha-D-glucose + D-fructose (highest activity at 20 mM); uncultured bacterium [Du 2010]
- sucrose + H2O -> beta-D-fructose + alpha-D-glucose; Cyberlindnera jadinii, Saccharomyces cerevisiae, Zymomonas mobilis, Oryza sativa, Aspergillus ochraceus, Aspergillus ochraceus TS, Ipomoea batatas, Rhodotorula glutinis, Bifidobacterium adolescentis, Bifidobacterium adolescentis G1, Thermotoga neapolitana, Aspergillus oryzae, Aspergillus oryzae KB, Lacticaseibacillus paracasei, Pisum sativum, Bacillus licheniformis, Bacillus licheniformis ATCC 14580, Elsholtzia haichowensis, Nostoc sp. PCC 7120 = FACHB-418, Wickerhamomyces anomalus, Bombyx mori, Mangifera indica, Saccharomyces cerevisiae ATCC 204508, Bacillus cereus, Arthrobacter globiformis, Arthrobacter sp., Levilactobacillus brevis, Paenibacillus macerans, Bifidobacterium breve, Limosilactobacillus reuteri, Bifidobacterium longum subsp. infantis, Streptomyces sp. ALKC 8, Limosilactobacillus reuteri CRL 1100, Arthrobacter globiformis IFO 3062, Bifidobacterium breve UCC2003, Thermotoga neapolitana DSM 4359T, Bifidobacterium longum subsp. infantis ATCC 15697, Zymomonas mobilis CDBB-B 603, Bacillus cereus TA-11, Arthrobacter sp. 10137, Levilactobacillus brevis Mm-6, Pichia kudriavzevii, Candida tropicalis, Candida tropicalis SAA-613, Pichia kudriavzevii SAA-615, Pichia kudriavzevii SAA-614, Saccharomyces cerevisiae SAA-616, Saccharomyces cerevisiae SAA-612, Sulla carnosa, Escherichia coli, Aspergillus nidulans, Aspergillus niger, Meyerozyma guilliermondii, Phaffia rhodozyma, Aspergillus flavus, Aspergillus phoenicis, Aspergillus parasiticus, Trametes sanguinea, Aureobasidium pullulans, Aureobasidium sp., Termitomyces clypeatus, Penicillium janczewskii, Kluyveromyces marxianus, Schwanniomyces occidentalis, Aspergillus niger IMI303386, Saccharomyces cerevisiae NRRL Y-12632, Aureobasidium pullulans DSM 2404, Aureobasidium sp. ATCC 20524, Bifidobacterium breve UCC 2003, Kluyveromyces marxianus M15, Aspergillus niger ATCC 20611, Aspergillus niger AS0023, Trichothecium roseum, Rhizopus stolonifer, Aspergillus tamarii, Penicillium aurantiogriseum, Aspergillus wentii, Cladosporium sphaerospermum [Belcarz 2002a, Acosta 2000, Ait-Abdelkader 2000, Belcarz 2002b, Fu 2003, Ghosh 2001, Huang 2003, Rubio 2002, Chaouachi 2008, Vallejo-Becerra 2008, Omori 2010, Dipasquale 2009, Kurakake 2010, Lafraya 2011, Martel 2010, Raj 2011, Cadena 2011, Kim 2011, Kim 2010, Mera 2019, Liu 2015, Xie 2018, Yuivar 2017, Guo 2018, Li 2017b]
- sucrose + H2O -> beta-D-fructose + alpha-D-glucose; further papers [Sun 2016, Lincoln 2017, Xie 2016, Chand Bhalla 2017, Farhat 2016, Nadeem 2015, Matei 2017]
- sucrose + H2O -> beta-D-fructose + alpha-D-glucose (10% of the activity as compared to raffinose); Corynebacterium glutamicum, Corynebacterium glutamicum NRRL B-2312 [Lincoln 2017]
- sucrose + H2O -> beta-D-fructose + alpha-D-glucose (10% of the activity with fructooligosaccharides); Bifidobacterium longum subsp. infantis [Warchol 2002]
- sucrose + H2O -> beta-D-fructose + alpha-D-glucose (invertase 2 also shows transfructosylating activity producing fructooligosaccharides. Invertase 1 does not show transfructosylating activity); Aspergillus terreus, Aspergillus terreus CCT 4083 [de Almeida 2018a, de Almeida 2018b]
- sucrose + H2O -> beta-D-fructose + alpha-D-glucose (invertase InvB has a higher affinity toward sucrose and a higher catalytic efficiency (kcat/Km) of about five times to that of invertase InvA); Nostoc sp. PCC 7120 = FACHB-418 [Xie 2018]
- sucrose + H2O -> beta-D-fructose + alpha-D-glucose (isoenzyme AIV I and AIV II); Woodfordia fruticosa, Pyrus pyrifolia [Weersaooriya 2002, Hashizume 2003]
- sucrose + H2O -> beta-D-fructose + alpha-D-glucose (the hydrolysis by invertases occurs predominantly when sucrose concentration is below 5%. The increase in the concentration of sucrose to levels above 10% results in the highest transferase activity, reaching about 12.6 g/l of nystose); Rhodotorula mucilaginosa [Barbosa 2018]
- sucrose + H2O -> beta-D-fructose + alpha-D-glucose (the hydrolysis by invertases occurs predominantly when sucrose concentration is below 5%. The increase in the concentration of sucrose to levels above 10% results in the highest transferase activity, reaching about 13.3 g/l of nystose); Saccharomyces cerevisiae, Saccharomyces cerevisiae CAT-1 [Barbosa 2018]
- sucrose + H2O -> beta-D-fructose + alpha-D-glucose (ultrasound technology is an interesting alternative to improve the invertase performance, accelerating enzymatic reaction); Saccharomyces cerevisiae [Soares 2019]
- sucrose + H2O -> beta-D-fructose + D-glucose; Saccharomyces cerevisiae, Saccharomyces cerevisiae SAA-616, Saccharomyces cerevisiae SAA-612 [Chand Bhalla 2017]
- sucrose + H2O -> D-fructose + D-glucose; Aspergillus japonicus, Aspergillus japonicus TIT-KJ1, Saccharomyces cerevisiae, Saccharomyces cerevisiae FH4C, Clostridium perfringens, Carica papaya, Aspergillus niger, Neurospora crassa, Vitis vinifera, Solanum lycopersicum, Helianthus tuberosus, Beta vulgaris, Aspergillus ficuum, Clostridium acetobutylicum, Citrus sinensis, Triticum aestivum, Lilium auratum, Cladosporium cladosporioides, Saccharomyces cerevisiae X 2180, Fusarium oxysporum, Saccharum officinarum, Athelia rolfsii, Neurospora sitophila, Cyberlindnera jadinii, Nicotiana tabacum, Nicotiana tabacum L. c.v. BY-2, Tropaeolum majus, Corynebacterium glutamicum, Ricinus communis, Pseudomonas fluorescens, Kluyveromyces marxianus, Raphanus sativus, Fusarium oxysporum IAM 5009, Phytophthora megasperma, Avena sativa, Schizosaccharomyces pombe, Aspergillus nidulans, Trametes sanguinea, Limosilactobacillus reuteri, Limosilactobacillus reuteri CRL 1100, Thermotoga maritima, Thermotoga maritima MSB8 / DSM 3109 / ATCC 43589, Prunus persica, Arabidopsis thaliana, Hordeum vulgare, Aureobasidium sp., Lilium longiflorum, Nicotiana glauca, Glycine max, Aureobasidium pullulans, Azotobacter vinelandii, Azotobacter chroococcum, Cicer arietinum, Corynebacterium murisepticum, Aspergillus fumigatus, Populus alba, Schwanniomyces occidentalis, Agave tequilana, Solanum tuberosum, Zygosaccharomyces bailii, Zygosaccharomyces bailii Talf1, Manihot esculenta, uncultured bacterium [Duan 1993, Neumann 1967, Ishimoto 1997, Lopez 1988, Hirayama 1989, Baseer 1971, Meachum 1971, Gascon 1968a, Gascon 1968b, Ishikawa 1989, Nakagawa 1971, Schuelke 1988a, Schuelke 1988b, Boddy 1993, Goupil 1988, Masuda 1987, Ettalibi 1987, Looten 1987, Schaffer 1986, Arruda 1999, Mansfeld 1986, Williams 1985, Chu 1985, Krishnan 1985, Singh 1984]
- sucrose + H2O -> D-fructose + D-glucose; further papers [Ferreira 1991, Hradil 1981a, Masuda 1980, Babczinski 1980, Nishizawa 1980, del Rosario 1977, Sato 1976, Nakagawa 1975, Dixon 1974, Iizuka 1974, Nakamura 1988, Isla 1988, Yamamoto 1986, Prado 1985, Bugbee 1984, Workman 1983, Faye 1981, Shiomi 1988b, Lehle 1979, Onodera 1979, West 1980, Pressey 1980, Iizuka 1979, Masuda 1988, Moreno 1990]

Enzyme: EC 3.2.1.26: beta-fructofuranosidase.

References:
[Duan 1993] Duan, K.J.; Sheu, D.C.; Chen, J.S. Purification and characterization of beta-fructofuranosidase from Aspergillus japonicus TIT-KJ1 (1993), Biosci. Biotechnol. Biochem., 57, 1811-1815.
[Neumann 1967] Neumann, N.P.; Lampen, J.O. Purification and properties of yeast invertase (1967), Biochemistry, 6, 468-475.
[Ishimoto 1997] Ishimoto, M.; Nakamura, A. Purification and properties of beta-fructofuranosidase from Clostridium perfringens (1997), Biosci. Biotechnol. Biochem., 61, 599-603.
[Goldstein 1975] Goldstein, A.; Lampen, J.O. beta-D-Fructofuranoside fructohydrolase from yeast (1975), Methods Enzymol., 42C, 504-511.
[Lopez 1988] Lopez, M.E.; Vattuone, M.A.; Sampietro, A.R. Partial purification and properties of invertase from Carica papaya fruits (1988), Phytochemistry, 27, 3077-3081.
[Hirayama 1989] Hirayama, M.; Sumi, N.; Hidaka, H. Purification and properties of a fructooligosacharide-producing beta-fructofuranosidase from Aspergillus niger ATCC 20611 (1989), Agric. Biol. Chem., 53, 667-673.
[Baseer 1971] Baseer, A.; Shall, S. Properties of the internal invertase of yeast, Saccharomyces cerevisiae (1971), Biochim. Biophys. Acta, 250, 192-202.
[Meachum 1971] Meachum, Z.D.; Colvin, H.R.; Braymer, H.D. Chemical and physical studies of Neurospora crassa invertase. Molecular weight, amino acid and carbohydrate composition, and quaternary structure (1971), Biochemistry, 10, 326-332.
[Gascon 1968a] Gascon, S.; Lampen, J.O. Purification of the internal invertase of yeast (1968), J. Biol. Chem., 243, 1567-1572.
[Gascon 1968b] Gascon, S.; Neumann, N.P.; Lampen, J.O. Comparative study of the properties of the purified internal and external invertases from yeast (1968), J. Biol. Chem., 243, 1573-1577.
[Ishikawa 1989] Ishikawa, N.; Nakagawa, H.; Ogura, N. Isoforms of invertase in grape berries (1989), Agric. Biol. Chem., 53, 837-838.
[Nakagawa 1971] Nakagawa, H.; Kawasaki, Y.; Ogura, N.; Takehana, H. Purification and some properties of two types of beta-fructofuranosidase from tomato fruit (1971), Agric. Biol. Chem., 36, 18-26.
[Schuelke 1988a] Schuelke, N.; Schmid, F.X. Effect of glycosylation on the mechanism of renaturation of invertase from yeast (1988), J. Biol. Chem., 263, 8832-8837.
[Schuelke 1988b] Schuelke, N.; Schmidt, F.X. The stability of yeast invertase is not significantly influenced by glycosylation (1988), J. Biol. Chem., 263, 8827-8831.
[Boddy 1993] Boddy, L.M.; Berges, T.; Barreau, C.; Vainstein, M.H.; Dobson, M.J.; Ballance, D.J.; Peberdy, J.F. Purification and characterization of an Aspergillus niger invertase and its DNA sequence (1993), Curr. Genet., 24, 60-66.
[Goupil 1988] Goupil, P.; Croisille, Y.; Croisille, F.; Ledoigt, G. Jerusalem artichoke invertases - immunocharacterization of a soluble form and its putative precursor (1988), Plant Sci., 54, 45-54.
[Masuda 1987] Masuda, H.; Takahashi, T.; Sugawara, S. The occurence and properties of alkaline invertase in mature roots of sugar beets (1987), Agric. Biol. Chem., 51, 2309-2314.
[Ettalibi 1987] Ettalibi, M.; Baratti, J.C. Purification, properties and comparison of invertase, exoinulinase and endoinulinase of Aspergillus ficuum (1987), Appl. Microbiol. Biotechnol., 26, 13-20.
[Looten 1987] Looten, Ph.; Blanchet, D.; Vandecasteele, J.P. The beta-fructofuranosidase activities of a strain of Clostridium acetobutylicum grown on inulin (1987), Appl. Microbiol. Biotechnol., 25, 419-425.
[Schaffer 1986] Schaffer, A.A. Invertases in young and mature leaves of Citrus sinensis (1986), Phytochemistry, 25, 2275-2277.
[Arruda 1999] Arruda, L.M.O.; Vitolo, M. Characterization of invertase entrapped into calcium alginate beads (1999), Appl. Biochem. Biotechnol., 81, 23-33.
[Mansfeld 1986] Mansfeld, J.; Schellenberger, A. Untersuchungen zur Thermostabilität immobilisierter Invertase (1986), Acta Biotechnol., 6, 89-99.
[Williams 1985] Williams, R.S.; Trumbly, R.J.; MacColl, R.; Trimble, R.B.; Maley, F. Comparative properties of amplified external and internal invertase from the yeast SUC2 gene (1985), J. Biol. Chem., 260, 13334-13341.
[Chu 1985] Chu, F.K.; Takase, K.; Guarino, D.; Maley, F. Diverse properties of external and internal forms of yeast invertase derived from the same gene (1985), Biochemistry, 24, 6125-6132.
[Krishnan 1985] Krishnan, H.B.; Blanchette, J.T.; Okita, T.W. Wheat invertases. Characterization of cell wall-bound and soluble forms (1985), Plant Physiol., 78, 241-245.
[Singh 1984] Singh, M.B.; Knox, R.B. Invertases of lilium pollen. Characterization and activity during in vitro germination (1984), Plant Physiol., 74, 510-515.
[Ferreira 1991] Ferreira, M.S.S.; de Andrade, A.V.M.; Kennedy, J.F. Properties of a thermostable nonspecific fructofuranosidase produced by Cladosporium cladosporioides cells for hydrolysis of Jerusalem artichoke extract (1991), Appl. Biochem. Biotechnol., 31, 1-9.
[Hradil 1981a] Hradil, J.; Svec, F. Inversion of sucrose with beta-D-fructofuranosidase (invertase) immobilized on bead DEAHP-cellulose: batch process (1981), Enzyme Microb. Technol., 3, 331-335.
[Masuda 1980] Masuda, H.; Sugawara, S. Purification and some properties of cell wall-bound invertases from sugar beet seedlings and aged slices of mature roots (1980), Plant Physiol., 66, 93-96.
[Babczinski 1980] Babczinski, P. Partial purification, characterization and localization of the membrane-associated invertase of yeast (1980), Biochim. Biophys. Acta, 614, 121-133.
[Nishizawa 1980] Nishizawa, M.; Maruyama, Y.; Nakamura, M. Purification and characterization of invertase isoenzymes from Fusarium oxysporum (1980), Agric. Biol. Chem., 44, 489-498.
[del Rosario 1977] del Rosario, E.J.; Santisopasri, V. Characterization and inhibition of invertases in sugar cane juice (1977), Phytochemistry, 16, 443-445.
[Sato 1976] Sato, M.; Kaji, A. An acid- and heat-stable beta-fructofuranosidase from Corticium rolfsii (1976), Agric. Biol. Chem., 40, 2107-2108.
[Nakagawa 1975] Nakagawa, H.; Arao, T.; Matsuzawa, T.; Ito, S.; Ogura, N.; Takehana, H. Comparison of the properties of tomato beta-fructofuranosidase embedded within a polyacrylamide gel and adsorbed on CM-cellulose (1975), Agric. Biol. Chem., 39, 1-5.
[Dixon 1974] Dixon, M.M.; Fogarty, W.M. Production and some properties of an extracellular invertase from Neurospora sitophila (1974), Biochem. Soc. Trans., 2, 1339-1341.
[Iizuka 1974] Iizuka, M.; Tsuji, Y.; Yamamoto, T. Some physocochemical properties of invertase of Candida utilis (1974), Agric. Biol. Chem., 38, 213-215.
[Nakamura 1988] Nakamura, M.; Hagimori, M.; Matsumoto, T. Purification and characterization of acid invertase from cultured tobacco cells (1988), Agric. Biol. Chem., 52, 3157-3158.
[Isla 1988] Isla, M.I.; Vattuone, M.A.; Gutierrez, M.I.; Sampietro, A.R. Acid invertase from Tropaeolum leaves (1988), Phytochemistry, 27, 1993-1998.
[Yamamoto 1986] Yamamoto, K.; Kitamoto, Y.; Ohata, N.; Isshiki, S.; Ichikawa, Y. Purification and properties of invertase from a glutamate-producing bacterium (1986), J. Ferment. Technol., 64, 285-291.
[Prado 1985] Prado, F.E.; Vattuone, M.A.; Fleischmacher, O.L.; Sampietro, A.R. Purification and characterization of Ricinus communis invertase (1985), J. Biol. Chem., 260, 4952-4957.
[Bugbee 1984] Bugbee, W.M. Partial purification and properties of an invertase from Pseudomonas fluorescens (1984), Can. J. Microbiol., 30, 1326-1329.
[Workman 1983] Workman, W.E.; Day, D.F. Purification and properties of the beta-fructofuranosidase from Kluyveromyces fragilis (1983), FEBS Lett., 160, 16-20.
[Faye 1981] Faye, L.; Berjonneau, C.; Rollin, P. Studies on beta-fructosidase from radish seedlings. I. Purification and partial characterization (1981), Plant Sci. Lett., 22, 77-87.
[Shiomi 1988b] Shiomi, T.; Tohyama, M.; Satoh, M.; Miya, M.; Imai, K. Properties of invertase immobilized on the poly(ethylene-co-vinyl alcohol) hollow fiber membrane (1988), Biotechnol. Bioeng., 32, 664-668.
[Lehle 1979] Lehle, L.; Cohen, R.E.; Ballou, C.E. Carbohydrate structure of yeast invertase. Demonstration of a form with only core oligosaccharides and a form with completed polysaccharide chains (1979), J. Biol. Chem., 254, 12209-12218.
[Onodera 1979] Onodera, K.; Maruyama, Y. Purification and crystallization of invertases from Fusarium oxysporum (1979), J. Gen. Appl. Microbiol., 25, 335-337.
[West 1980] West, C.; Wade, M.; McMillan III, C.; Albersheim, P. Purification and properties of invertases extractable from Phytophthora megasperma var. sojae mycelia (1980), Arch. Biochem. Biophys., 201, 25-35.
[Pressey 1980] Pressey, R.; Avants, J.K. Invertases in oat seedlings (1980), Plant Physiol., 65, 135-140.
[Iizuka 1979] Iizuka, M.; Yamamoto, T. Chemical physicochemical properties of invertase of Candida utilis (1979), Agric. Biol. Chem., 43, 217-222.
[Masuda 1988] Masuda, H.; Takahashi, T.; Sugawara, S. Acid and alkaline invertases in suspension cultures of sugar beet cells (1988), Plant Physiol., 86, 312-317.
[Moreno 1990] Moreno, S.; Sanchez, Y.; Rodriguez, L. Purification and characterization of the invertase from Schizosaccharomyces pombe (1990), Biochem. J., 267, 697-702.
[Quiroga 1995] Quiroga, E.N.; Vattuone, M.A.; Sampietro, A.R. Purification and characterization of the invertase from Pycnoporus sanguineus (1995), Biochim. Biophys. Acta, 1251, 75-80.
[Cuezzo de Gines 2000] Cuezzo de Gines, S.; Maldonado, M.C.; Font de Valdez, G. Purification and characterization of invertase from Lactobacillus reuteri CRL 1100 (2000), Curr. Microbiol., 40, 181-184.
[Liebl 1998] Liebl, W.; Brem, D.; Gotschlich, A. Analysis of the gene for beta-fructosidase (invertase, inulinase) of the hyperthermophilic bacterium Thermotoga maritima, and characterization of the enzyme expressed in Escherichia coli (1998), Appl. Microbiol. Biotechnol., 50, 55-64.
[Chavez 1997] Chavez, F.P.; Rodriguez, L.; Diaz, J.; Delgado, J.M.; Cremata, J.A. Purification and characterization of an invertase from Candida utilis: comparison with natural and recombinant yeast invertases (1997), J. Biotechnol., 53, 67-74.
[Lee 1996] Lee, H.S.; Sturm, A. Purification and characterization of neutral and alkaline invertase from carrot (1996), Plant Physiol., 112, 1513-1522.
[Moriguchi 1991] Moriguchi, T.; Sanada, T.; Yamaki, S. Properties of acid invertase purified from peach fruits (1991), Phytochemistry, 30, 95-97.
[Miller 1994] Miller, W.B.; Ranwala, A.P. Characterization and localization of three soluble invertase forms from Lilium longiflorum flower buds (1994), Physiol. Plant., 92, 247-253.
[Rubio 1995] Rubio, M.C.; Maldonado, M.C. Purification and characterization of invertase from Aspergillus niger (1995), Curr. Microbiol., 31, 80-83.
[De Rezende 1999] De Rezende, S.T.; Felix, C.R. Production and characterization of raffinose-hydrolysing and invertase activities of Aspergillus fumigatus (1999), Folia Microbiol. (Praha), 44, 191-195.
[Belcarz 2002a] Belcarz, A.; Ginalska, G.; Lobarzewski, J.; Penel, C. The novel non-glycosylated invertase from Candida utilis (the properties and the conditions of production and purification) (2002), Biochim. Biophys. Acta, 1594, 40-53.
[Acosta 2000] Acosta, N.; Beldarrain, A.; Rodriguez, L.; Alonso, Y. Characterization of recombinant invertase expressed in methylotrophic yeasts (2000), Biotechnol. Appl. Biochem., 32, 179-187.
[Ait-Abdelkader 2000] Ait-Abdelkader, N.; De Caro, A.; Guzzo, J.; Michel, G.P.F.; Baratti, J.C. The intracellular sucrase (SacA) of Zymomonas mobilis is not involved in sucrose assimilation (2000), Biotechnol. Lett., 22, 461-467.
[Belcarz 2002b] Belcarz, A.; Ginalska, G.; Lobarzewski, J. Immobilized, thermostable S- and F-forms of the extracellular invertase from Candida utilis can hydrolyse sucrose up to 100°C (2002), Biotechnol. Lett., 24, 1993-1998.
[Fu 2003] Fu, R.H.; Wang, Y.L.; Sung, H.Y. Cloning, characterization and functional expression of a new beta-D-fructofuranosidase (Osbetafruct2) cDNA from Oryza sativa (2003), Biotechnol. Lett., 25, 455-459.
[Ghosh 2001] Ghosh, K.; Dhar, A.; Samanta, T.B. Purification and characterization of an invertase produced by Aspergillus ochraceus TS (2001), Indian J. Biochem. Biophys., 38, 180-185.
[Weersaooriya 2002] Weersaooriya, M.K.B.; Yatawara, H.P. Purification and properties of invertase from the flowers of Woodfordia fruticosa (2002), Indian J. Biochem. Biophys., 39, 347-350.
[Huang 2003] Huang, W.C.; Wang, A.Y.; Wang, L.T.; Sung, H.Y. Expression and characterization of sweet potato invertase in Pichia pastoris (2003), J. Agric. Food Chem., 51, 1494-1499.
[Warchol 2002] Warchol, M.; Perrin, S.; Grill, J.P.; Schneider, F. Characterization of a purified beta-fructofuranosidase from Bifidobacterium infantis ATCC 15697 (2002), Lett. Appl. Microbiol., 35, 462-467.
[Rubio 2002] Rubio, M.C.; Runco, R.; Navarro, A.R. Invertase from a strain of Rhodotorula glutinis (2002), Phytochemistry, 61, 605-609.
[Hashizume 2003] Hashizume, H.; Tanase, K.; Shiratake, K.; Mori, H.; Yamaki, S. Purification and characterization of two soluble acid invertase isozymes from Japanese pear fruit (2003), Phytochemistry, 63, 125-129.
[Liu 2006] Liu, C.; Huang, L.; Chang, C.; Sung, H. Purification and characterization of soluble invertases from suspension-cultured bamboo (Bambusa edulis) cells (2006), Food Chem., 96, 621-631.
[Wang 2005] Wang, L.T.; Wang, A.Y.; Hsieh, C.W.; Chen, C.Y.; Sung, H.Y. Vacuolar invertases in sweet potato: molecular cloning, characterization, and analysis of gene expression (2005), J. Agric. Food Chem., 53, 3672-3678.
[Janer 2004] Janer, C.; Rohr, L.M.; Pelaez, C.; Laloi, M.; Cleusix, V.; Requena, T.; Meile, L. Hydrolysis of oligofructoses by the recombinant beta-fructofuranosidase from Bifidobacterium lactis (2004), Syst. Appl. Microbiol., 27, 279-285.
[Guimaraes 2007] Guimaraes, L.H.; Terenzi, H.F.; Polizeli, M.d.; Jorge, J.A. Production and characterization of a thermostable extracellular beta-D-fructofuranosidase produced by Aspergillus ochraceus with agroindustrial residues as carbon sources (2007), Enzyme Microb. Technol., 42, 52-57.
[Jacobson 2007] Jacobson, R.L.; Studentsky, L.; Schlein, Y. Glycolytic and chitinolytic activities of Phlebotomus papatasi (Diptera: Psychodidae) from diverse ecological habitats (2007), Folia Parasitol., 54, 301-309.
[Alvaro-Benito 2007] Alvaro-Benito, M.; de Abreu, M.; Fernandez-Arrojo, L.; Plou, F.J.; Jimenez-Barbero, J.; Ballesteros, A.; Polaina, J.; Fernandez-Lobato, M. Characterization of a beta-fructofuranosidase from Schwanniomyces occidentalis with transfructosylating activity yielding the prebiotic 6-kestose (2007), J. Biotechnol., 132, 75-81.
[Wang 2006] Wang, L.; Zhou, H. ISOLATION AND IDENTIFICATION OF A NOVEL ASPERGILLUS JAPONICUS JN19 PRODUCING ?-FRUCTOFURANOSIDASE AND CHARACTERIZATION OF THE ENZYME (2006), J. Food Biochem., 30, 641-658.
[Lammens 2008] Lammens, W.; Le Roy, K.; Van Laere, A.; Rabijns, A.; Van den Ende, W. Crystal structures of Arabidopsis thaliana cell-wall invertase mutants in complex with sucrose (2008), J. Mol. Biol., 377, 378-385.
[Chaouachi 2008] Chaouachi, M.; El Malki, R.; Berard, A.; Romaniuk, M.; Laval, V.; Brunel, D.; Bertheau, Y. Development of a real-time PCR method for the differential detection and quantification of four solanaceae in GMO analysis: potato (Solanum tuberosum), tomato (Solanum lycopersicum), eggplant (Solanum melongena), and pepper (Capsicum annuum) (2008), J. Agric. Food Chem., 56, 1818-1828.
[Vallejo-Becerra 2008] Vallejo-Becerra, V.; Vasquez-Bahena, J.M.; Santiago-Hernandez, J.A.; Hidalgo-Lara, M.E. Immobilization of the recombinant invertase INVB from Zymomonas mobilis on Nylon-6 (2008), J. Ind. Microbiol. Biotechnol., 35, 1289-1295.
[Chen 2009] Chen, T.H.; Huang, Y.C.; Yang, C.S.; Yang, C.C.; Wang, A.Y.; Sung, H.Y. Insights into the catalytic properties of bamboo vacuolar invertase through mutational analysis of active site residues (2009), Phytochemistry, 70, 25-31.
[Omori 2010] Omori, T.; Ueno, K.; Muramatsu, K.; Kikuchi, M.; Onodera, S.; Shiomi, N. Characterization of recombinant beta-fructofuranosidase from Bifidobacterium adolescentis G1 (2010), Chem. Cent. J., 4, 09.
[Dipasquale 2009] Dipasquale, L.; Gambacorta, A.; Siciliano, R.A.; Mazzeo, M.F.; Lama, L. Purification and biochemical characterization of a native invertase from the hydrogen-producing Thermotoga neapolitana (DSM 4359) (2009), Extremophiles, 13, 345-354.
[Kurakake 2010] Kurakake, M.; Masumoto, R.; Maguma, K.; Kamata, A.; Saito, E.; Ukita, N.; Komaki, T. Production of fructooligosaccharides by beta-fructofuranosidases from Aspergillus oryzae KB (2010), J. Agric. Food Chem., 58, 488-492.
[Lafraya 2011] Lafraya, A.; Sanz-Aparicio, J.; Polaina, J.; Marin-Navarro, J. Fructo-oligosaccharide synthesis by mutant versions of Saccharomyces cerevisiae invertase (2011), Appl. Environ. Microbiol., 77, 6148-6157.
[Martel 2010] Martel, C.M.; Warrilow, A.G.; Jackson, C.J.; Mullins, J.G.; Togawa, R.C.; Parker, J.E.; Morris, M.S.; Donnison, I.S.; Kelly, D.E.; Kelly, S.L. Expression, purification and use of the soluble domain of Lactobacillus paracasei beta-fructosidase to optimise production of bioethanol from grass fructans (2010), Biores. Technol., 101, 4395-4402.
[Raj 2011] Raj, L.; Chauhan, G.S.; Azmi, W.; Ahn, J.H.; Manuel, J. Kinetics study of invertase covalently linked to a new functional nanogel (2011), Biores. Technol., 102, 2177-2184.
[Cadena 2011] Cadena, P.G.; Wiggers, F.N.; Silva, R.A.; Lima Filho, J.L.; Pimentel, M.C. Kinetics and bioreactor studies of immobilized invertase on polyurethane rigid adhesive foam (2011), Biores. Technol., 102, 513-518.
[Kim 2011] Kim, D.; Lee, G.; Chang, M.; Park, J.; Chung, Y.; Lee, S.; Lee, T.K. Purification and biochemical characterization of insoluble acid invertase (INAC-INV) from pea seedlings (2011), J. Agric. Food Chem., 59, 11228-11233.
[Kim 2010] Kim, D.; Park, S.Y.; Chung, Y.; Park, J.; Lee, S.; Lee, T.K. Biochemical characterization of soluble acid and alkaline invertases from shoots of etiolated pea seedlings (2010), J. Integr. Plant Biol., 52, 536-548.
[Azodi 2011] Azodi, M.; Falamaki, C.; Mohsenifar, A. Sucrose hydrolysis by invertase immobilized on functionalized porous silicon (2011), J. Mol. Catal. B, 69, 154-160.
[Du 2010] Du, L.; Pang, H.; Hu, Y.; Wei, Y.; Huang, R. Expression and characterization in E. coli of a neutral invertase from a metagenomic library (2010), World J. Microbiol. Biotechnol., 26, 419-428.
[Giraldo 2012] Giraldo, M.; da Silva, T.; Salvato, F.; Terenzi, H.; Jorge, J.; Guimaraes, L. Thermostable invertases from Paecylomyces variotii produced under submerged and solid-state fermentation using agroindustrial residues (2012), World J. Microbiol. Biotechnol., 28, 463.
[Sainz-Polo 2013] Sainz-Polo, M.A.; Ramirez-Escudero, M.; Lafraya, A.; Gonzalez, B.; Marin-Navarro, J.; Polaina, J.; Sanz-Aparicio, J. Three-dimensional structure of Saccharomyces invertase: role of a non-catalytic domain in oligomerization and substrate specificity (2013), J. Biol. Chem., 288, 9755-9766.
[Aguiar 2014] Aguiar, T.Q.; Dinis, C.; Magalhaes, F.; Oliveira, C.; Wiebe, M.G.; Penttilae, M.; Domingues, L. Molecular and functional characterization of an invertase secreted by Ashbya gossypii (2014), Mol. Biotechnol., 56, 524-534.
[Du 2013] Du, L.; Pang, H.; Wang, Z.; Lu, J.; Wei, Y.; Huang, R. Characterization of an invertase with pH tolerance and truncation of its N-terminal to shift optimum activity toward neutral pH (2013), PLoS ONE, 8, e62306.
[Giraldo 2014] Giraldo, M.A.; Goncalves, H.B.; Furriel, R.d.o.s..P.; Jorge, J.A.; Guimaraes, L.H. Characterization of the co-purified invertase and beta-glucosidase of a multifunctional extract from Aspergillus terreus (2014), World J. Microbiol. Biotechnol., 30, 1501-1510.
[Mera 2019] Mera, A.; de Lima, M.Z.T.; Bernardes, A.; Garcia, W.; Muniz, J.R.C. Low-resolution structure, oligomerization and its role on the enzymatic activity of a sucrose-6-phosphate hydrolase from Bacillus licheniformis (2019), Amino Acids, 51, 599-610 .
[Liu 2015] Liu, C.; Xu, Z.; Cai, S.; Zhang, L.; Xiong, Z. cDNA cloning, heterologous expression and characterization of a cell wall invertase from copper tolerant population of Elsholtzia haichowensis (2015), Biologia, 70, 1063-1069 .
[Belaz 2015] Belaz, S.; Rattier, T.; Lafite, P.; Moreau, P.; Routier, F.H.; Robert-Gangneux, F.; Gangneux, J.P.; Daniellou, R. Identification, biochemical characterization, and in-vivo expression of the intracellular invertase BfrA from the pathogenic parasite Leishmania major (2015), Carbohydr. Res., 415, 31-38 .
[Xie 2018] Xie, J.; Hu, H.X.; Cai, K.; Xia, L.Y.; Yang, F.; Jiang, Y.L.; Chen, Y.; Zhou, C.Z. Structural and enzymatic analyses of Anabaena heterocyst-specific alkaline invertase InvB (2018), FEBS Lett., 592, 1589-1601 .
[Yuivar 2017] Yuivar, Y.; Barahona, S.; Alcaino, J.; Cifuentes, V.; Baeza, M. Biochemical and thermodynamical characterization of glucose oxidase, invertase, and alkaline phosphatase secreted by antarctic yeasts (2017), Front. Mol. Biosci., 4, 86 .
[Guo 2018] Guo, P.C.; Wang, Q.; Wang, Z.; Dong, Z.; He, H.; Zhao, P. Biochemical characterization and functional analysis of invertase Bmsuc1 from silkworm, Bombyx mori (2018), Int. J. Biol. Macromol., 107, 2334-2341 .
[Li 2017b] Li, R.; Li, J.; Liao, X.; Wang, Y. Purification and characterisation of soluble acid invertase from mango fruits (2017), Int. J. Food Sci. Technol., 52, 906-915 .
[Sun 2016] Sun, Z.; Du, Y.; Yang, F.; Wang, X.; Wang, Y.; Li, H.; Li, R.; Tang, W.; Li, X. Identification of an active-site residue in invertase SUC2 by mass spectrometry-based proteomics and site-directed mutagenesis (2016), Int. J. Mass Spectrom., 409, 9-15 .
[Lincoln 2017] Lincoln, L.; More, S.S. Bacterial invertases Occurrence, production, biochemical characterization, and significance of transfructosylation (2017), J. Basic Microbiol., 57, 803-813 .
[Xie 2016] Xie, J.; Cai, K.; Hu, H.X.; Jiang, Y.L.; Yang, F.; Hu, P.F.; Cao, D.D.; Li, W.F.; Chen, Y.; Zhou, C.Z. Structural analysis of the catalytic mechanism and substrate specificity of Anabaena akaline invertase InvA reveals a novel glucosidase (2016), J. Biol. Chem., 291, 25667-25677 .
[de Almeida 2018a] de Almeida, M.; Guimaraes, V.; Falkoski, D.; de Camargo, B.; Fontes-Santana, G.; Maitan-Alfenas, G.; de Rezende, S. Purification and characterization of an invertase and a transfructosylase from Aspergillus terreus (2018), J. Food Biochem., 42, e12551.
[Soares 2019] Soares, A.; Augusto, P.; Leite Junior, B.; Nogueira, C.; Vieira, Ã.; de Barros, F.; Stringheta, P.; Ramos, A. Ultrasound assisted enzymatic hydrolysis of sucrose catalyzed by invertase Investigation on substrate, enzyme and kinetics parameters (2019), LWT-Food Sci. Technol., 107, 164-170 .
[Chand Bhalla 2017] Chand Bhalla, T.; Bansul, B.; Thakur, N.; Savitr, S.; Thakur, N. Invertase of Saccharomyces cerevisiae SAA-612 production, characterization and application in synthesis of fructo-oligosaccharides (2017), LWT-Food Sci. Technol., 77, 178-185 .
[Farhat 2016] Farhat, N.; Smaoui, A.; Maurousset, L.; Porcheron, B.; Lemoine, R.; Abdelly, C.; Rabhi, M. Sulla carnosa modulates root invertase activity in response to the inhibition of long-distance sucrose transport under magnesium deficiency (2016), Plant Biol., 18, 1031-1037 .
[Barbosa 2018] Barbosa, P.M.G.; de Morais, T.P.; de Andrade Silva, C.A.; da Silva Santos, F.R.; Garcia, N.F.L.; Fonseca, G.G.; Leite, R.S.R.; da Paz, M.F. Biochemical characterization and evaluation of invertases produced from Saccharomyces cerevisiae CAT-1 and Rhodotorula mucilaginosa for the production of fructooligosaccharides (2018), Prep. Biochem. Biotechnol., 48, 506-513 .
[Nadeem 2015] Nadeem, H.; Rashid, M.; Siddique, M.; Azeem, F.; Muzammil, S.; Javed, M.; Ali, M.; Rasul, I.; Riaz, M. Microbial invertases A review on kinetics, thermodynamics, physiochemical properties (2015), Process Biochem., 50, 1202-1210 .
[Matei 2017] Matei, G.; Matei, S.; Pele, M.; Dumitrescu, F.; Matei, A. Invertase production by fungi, characterization of enzyme activity and kinetic parameters (2017), Rev. Chim., 68, 2205-2208 .
[de Almeida 2018b] de Almeida, M.; Guimaraes, V.; Falkoski, D.; de Camargo, B.; Fontes-Santana, G.; Maitan-Alfenas, G.; de Rezende, S. Purification and characterization of an invertase and a transfructosylase from Aspergillus terreus (2018), J. Food Biochem., 42, e12551 .